ModelSEED biochemistry: compounds

Phosphoglycerides (cpd36428): formula C5H5O8PR3, charge -1; SMILES *OP(=O)([O-])OC[C@@H](COC(*)=O)OC(*)=O; synonyms a phosphoglyceride; MetaCyc Phosphoglycerides; reaction: Diacylglycerol-Prolipoproteins + Phosphoglycerides <=> H+ + 1-Lyso-phospholipids + a-mature-triacylated-lipoprotein (rxn47280)
an-Nsup1sup-methyladenine-in-DNA (cpd36429): formula C11H14N5O9P2R2, charge -1; SMILES *OP(=O)([O-])OC[C@H]1O[C@@H](n2cnc3c(=[NH2+])n(C)cnc32)C[C@@H]1OP(=O)([O-])O*; synonyms an N1-methyladenine in DNA; MetaCyc an-Nsup1sup-methyladenine-in-DNA; reaction: O2 + 2-Oxoglutarate + an-Nsup1sup-methyladenine-in-DNA <=> CO2 + Succinate + Formaldehyde + H+ + DNA-Adenines (rxn42435)
N-Ac-L-methionyl-L-asparaginyl-Protein (cpd36433): formula C11H18N3O4RS, charge 0; SMILES *C(=O)[C@H](CC(N)=O)NC(=O)[C@H](CCSC)NC(C)=O; synonyms N-terminal N(alpha)-acetyl-L-methionyl-L-asparagine residue; an N-terminal-Nalpha-acetyl-L-methionyl-L-asparaginyl-[protein]; an Nalpha-acetyl-L-methionyl-L-asparaginyl-[protein]; MetaCyc N-Ac-L-methionyl-L-asparaginyl-Protein; ChEBI 133358; reaction: H2O + N-Ac-L-methionyl-L-asparaginyl-Protein <=> N-Acetylmethionine + N-terminal-asparagine (rxn44930)
Rbo5P-bGalNAc-13-bGlucNAc-14-Man6P-R (cpd36437): formula C30H50N3O27P2R3, charge -2; SMILES *[NH2+][C@H](C(*)=O)[C@H](*)O[C@H]1O[C@H](COP(=O)([O-])[O-])[C@@H](O[C@@H]2O[C@H](CO)[C@@H](O)[C@H](O[C@@H]3O[C@H](CO)[C@H](O)[C@H](OP(=O)([O-])OC[C@@H](O)[C@@H](O)[C@@H](O)CO)[C@H]3NC(C)=O)[C@H]2NC(C)=O)[C@H](O)[C@@H]1O; synonyms a 3-O-[Rbo5P-3-betaGalNAc-(1->3)-betaGlucNAc-(1->4)-(P6)-O-alphaMan]-Ser/Thr-[protein]; a 3-O-[ribitol-5-phosphate-3-N-acetyl-beta-D-galactosaminyl-(1->3)-N-acetyl-beta-D-glucosaminyl-(1->4)-6-phospho-alpha-D-mannosyl)]-Ser/Thr-[protein]; MetaCyc Rbo5P-bGalNAc-13-bGlucNAc-14-Man6P-R; reaction: CDP-ribitol + Rbo5P-bGalNAc-13-bGlucNAc-14-Man6P-R <=> CMP + H+ + Rbo5P-Rbo5P-GalNAc-GlucNAc-Man6P-R (rxn41335)
NifDK-M-cluster (cpd36439): formula C17H22Fe7MoN4O9R4S10, charge -6; SMILES [O-]C(=O)CCC1(CC([O-])=O)O[Mo]234(OC1=O)S1[Fe]56S[Fe]78S9[Fe]%10(SC[C@H](N*)C(=O)**N[C@@H](Cc%11cncn2%11)C(*)=O)S7[Fe]27S[Fe]%11(S35)S4[Fe]11S[Fe]9(S%102)[C-4]687%111; synonyms a NifDK protein containing an M-cluster; MetaCyc NifDK-M-cluster; reaction: NifEN-M-cluster + NifDK <=> NifEN + NifDK-M-cluster (rxn41490)
Acetylated-S18-N-terminal-L-alanine (cpd36442): formula C5H8NO2R, charge 0; SMILES *C(=O)[C@H](C)NC(C)=O; synonyms an N-terminal N-acetyl-L-alanyl-[S18 protein of 30S ribosome]; MetaCyc Acetylated-S18-N-terminal-L-alanine
Virginiae-butanolides (cpd36445): formula C7H11O4R, charge 0; SMILES *C[C@H](O)[C@@H]1C(=O)OC[C@H]1CO; synonyms VB type gamma-butyrolactones; a (3R,4R)-3-[(1S)-1-hydroxy-alkyl]-4-(hydroxymethyl)oxolan-2-one; a (3R,4R)-3-[(1S)-1-hydroxyalkyl]-4-(hydroxymethyl)oxolan-2-one; a VB type gamma-butyrolactone; a virginiae butanolide; virginiae butanolide; virginiae butanolides; MetaCyc Virginiae-butanolides; ChEBI 138440; reaction: NADP + Virginiae-butanolides <=> NADPH + H+ + A-factor-type-lactones (rxn45618)
bGalNAc-13-bGlucNAc-14-Man-R (cpd36448): formula C25H41N3O17R3, charge 1; SMILES *[NH2+][C@H](C(*)=O)[C@H](*)O[C@H]1O[C@H](CO)[C@@H](O[C@@H]2O[C@H](CO)[C@@H](O)[C@H](O[C@@H]3O[C@H](CO)[C@H](O)[C@H](O)[C@H]3NC(C)=O)[C@H]2NC(C)=O)[C@H](O)[C@@H]1O; synonyms a 3-O-[N-acetyl-beta-D-galactosaminyl-(1->3)-N-acetyl-beta-D-glucosaminyl-(1->4)-alpha-D-mannosyl]-(Ser/Thr)-[protein]; a [protein]-3-O-[betaGalNAc-(1->3)-betaGlucNAc-(1->4)-alphaMan]-Ser/Thr; core M3; MetaCyc bGalNAc-13-bGlucNAc-14-Man-R; reaction: ATP + bGalNAc-13-bGlucNAc-14-Man-R <=> ADP + H+ + bGalNAc-13-bGlucNAc-14-Man6P-R (rxn41211)
N3-Methylcytosine-32-tRNA-Thr (cpd36450): formula C10H14N3O11P2R2, charge -1; SMILES *OP(=O)([O-])OC[C@H]1O[C@@H](n2ccc(N)[n+](C)c2=O)[C@H](O)[C@@H]1OP(=O)([O-])O*; synonyms an N3-methylcytosine32 in tRNAthr; MetaCyc N3-Methylcytosine-32-tRNA-Thr; reaction: S-Adenosyl-L-methionine + 16S-rRNA-cytidine1402 <=> S-Adenosyl-homocysteine + N3-Methylcytosine-32-tRNA-Thr (rxn46791)
S5-N-terminal-L-alanine (cpd36451): formula C3H7NOR, charge 1; SMILES *C(=O)[C@H](C)[NH3+]; synonyms an N-terminal L-alanyl-[S5 protein of 30S ribosome]; MetaCyc S5-N-terminal-L-alanine; reaction: Acetyl-CoA + S5-N-terminal-L-alanine <=> CoA + H+ (rxn47615)
Proteins-with-N-Terminal-L-Glutamine (cpd36455): formula C7H12N3O3R2, charge 1; SMILES *C(=O)[C@H](*)NC(=O)[C@@H]([NH3+])CCC(N)=O; synonyms a [protein] with an N-terminal L-glutamine; MetaCyc Proteins-with-N-Terminal-L-Glutamine; reaction: Proteins-with-N-Terminal-L-Glutamine <=> NH3 + Protein-N-terminal-5-oxo-prolines (rxn41770)
Anthocyanidin-coum-rham-D-glucosides (cpd36457): formula C36H34O16R2, charge 0; SMILES *c1cc(-c2[o+]c3cc(O)cc([O-])c3cc2O[C@@H]2O[C@H](CO[C@@H]3O[C@@H](C)[C@H](OC(=O)/C=C/c4ccc(O)cc4)[C@@H](O)[C@H]3O)[C@@H](O)[C@H](O)[C@H]2O)cc(*)c1O; synonyms an anthocyanidin 3-O-(4-coumaroyl)-rutinoside; an anthocyanidin 3-O-(4-coumaroyl-alpha-L-rhamnosyl-(1->6)-beta-D-glucoside; MetaCyc Anthocyanidin-coum-rham-D-glucosides; reaction: UDP-glucose + Anthocyanidin-coum-rham-D-glucosides <=> UDP + H+ + anthocyanidin-3-coum-rham-gluc-5-gluc (rxn43202)
D-Fructopyranose (cpd36464): formula C6H12O6, charge 0; SMILES OCC1(O)OC[C@@H](O)[C@@H](O)[C@@H]1O; InChIKey LKDRXBCSQODPBY-VRPWFDPXSA-N; MetaCyc D-Fructopyranose; reaction: H+ [inside] + PTSH-PHOSPHORYLATED [inside] + D-Fructopyranose [outside] <=> Fructose 1-phosphate(pyranose) [inside] + Protein-Histidines [inside] (rxn46547)
CPD-16758 (cpd36467): formula C3H3O4R2, charge -1; SMILES *OC[C@@H](O*)C(=O)[O-]; synonyms 2-or-3 phospho-D-glycerate; MetaCyc CPD-16758; reaction: DPG + Protein-Histidines <=> PTSH-PHOSPHORYLATED + CPD-16758 (rxn44408)
N6-met-threonylcarbamoyl-A37-tRNAs (cpd36469): formula C16H19N6O14P2R2, charge -3; SMILES *OP(=O)([O-])OC[C@H]1O[C@@H](n2cnc3c(N(C)C(=O)N[C@H](C(=O)[O-])[C@@H](C)O)ncnc32)[C@H](O)[C@@H]1OP(=O)([O-])O*; synonyms an N6-methyl-threonylcarbamoyladenosine 37 in tRNA; m6t6A37 tRNA; MetaCyc N6-met-threonylcarbamoyl-A37-tRNAs; reaction: S-Adenosyl-L-methionine + N6-L-threonylcarbamoyladenine37-tRNAs <=> S-Adenosyl-homocysteine + H+ + N6-met-threonylcarbamoyl-A37-tRNAs (rxn42751)
GlcA-GlcNAc-GlcA-Gal-Gal-Xyl-Protein (cpd36470): formula C40H61N2O33R2, charge -1; SMILES *[NH2+][C@@H](CO[C@@H]1OC[C@@H](O[C@@H]2O[C@H](CO)[C@H](O)[C@H](O[C@@H]3O[C@H](CO)[C@H](O)[C@H](O[C@@H]4O[C@H](C(=O)[O-])[C@@H](O[C@H]5O[C@H](CO)[C@@H](O[C@H]6O[C@H](C(=O)[O-])[C@@H](O)[C@H](O)[C@H]6O)[C@H](O)[C@H]5NC(C)=O)[C@H](O)[C@H]4O)[C@H]3O)[C@H]2O)[C@H](O)[C@H]1O)C(*)=O; synonyms a 3-O-[beta-D-GlcA-(1->3)-alpha-D-GlcNAc-(1->4)-beta-D-GlcA-(1->3)-beta-D-Gal-(1->3)-beta-D-Gal-(1->4)-beta-D-Xyl]-L-seryl-[protein]; a 3-O-[beta-D-GlcA-(1->3)-alpha-D-GlcNAc-(1->4)-beta-D-GlcA-(1->3)-beta-D-Gal-(1->3)-beta-D-Gal-(1->4)-beta-D-Xyl]-[core protein]; beta-D-glucosyluronate-(1->3)-alpha-N-acetyl-D-glucosaminyl-(1->4)-beta-D-glucosyluronate-(1->3)-beta-D-galactosyl-(1->3)-beta-D-galactosyl-(1->4)-beta-D-xylosyl-[proteoglycan]; beta-D-glucosyluronate-(1->3)-alpha-N-acetyl-D-glucosaminyl-(1->4)-beta-D-glucosyluronate-(1->3)-beta-D-galactosyl-(1->3)-beta-D-galactosyl-(1->4)-beta-D-xylosylproteoglycan; beta-D-glucuronosyl-(1->3)-alpha-N-acetyl-D-glucosaminyl-(1->4)-beta-D-glucuronosyl-(1->3)-beta-D-galactosyl-(1->3)-beta-D-galactosyl-(1->4)-beta-D-xylosyl-[core protein]; MetaCyc GlcA-GlcNAc-GlcA-Gal-Gal-Xyl-Protein; reaction: UDP-N-acetylglucosamine + GlcA-GlcNAc-GlcA-Gal-Gal-Xyl-Protein <=> UDP + H+ + GlcNAc-GlcA-GlcNAc-GlcA-Gal-Gal-Xyl-Core (rxn41173)
VL-Monounsaturated-acyl-ACPs (cpd36471): formula C16H27N3O9PR3S, charge 0; SMILES *CC(=O)SCCNC(=O)CCNC(=O)[C@H](O)C(C)(C)COP(=O)([O-])OC[C@H]([NH2+]*)C(*)=O; synonyms a very-long-chain mono-unsaturated acyl-[acp]; an ultra-long-chain mono-unsaturated acyl-[acp]; MetaCyc VL-Monounsaturated-acyl-ACPs; reaction: H+ + Malonyl-acyl-carrierprotein- + VL-Monounsaturated-acyl-ACPs <=> CO2 + ACP + 3-Oxoacyl-[acyl-carrier protein] (rxn44873)
17a-hydroxy-C21-steroids (cpd36477): formula C21H33O2R, charge 0; SMILES *C1CCC2(C)C(CCC3C2CCC2(C)C3CCC2(O)C(C)=O)C1; MetaCyc 17a-hydroxy-C21-steroids; reaction: O2 + Reduced flavin + C21-Steroids <=> H2O + H+ + Flavin + 17a-hydroxy-C21-steroids (rxn46278)
DNA-thymidine-deoxycytidine-dimer (cpd36478): formula C19H23N5O21P4R4, charge -4; SMILES *OP(=O)([O-])OC[C@H]1O[C@@H](N2C(=O)N=C(N)C3C2[C@]2(C)C(=O)NC(=O)N([C@H]4C[C@H](OP(=O)([O-])O*)[C@@H](COP(=O)([O-])O*)O4)C32)C[C@@H]1OP(=O)([O-])O*; synonyms a dimer of non-adjacent thymidine and 2'-deoxycytidine in DNA; MetaCyc DNA-thymidine-deoxycytidine-dimer; reaction: hn + DNA-thymidine-deoxycytidine-dimer <=> DNA-Cytosines + DNA-thymidines (rxn43452)
L-sorbose (cpd36480): formula C6H12O6, charge 0; SMILES O=C(CO)[C@@H](O)[C@H](O)[C@@H](O)CO; InChIKey BJHIKXHVCXFQLS-OTWZMJIISA-N; MetaCyc L-sorbose; reaction: H+ [inside] + PTSH-PHOSPHORYLATED [inside] + L-sorbose [outside] <=> L-Sorbose 1P [inside] + Protein-Histidines [inside] (rxn44723)
Desulfoaliphaticglucosinolates (cpd36485): formula C10H19NO6RS2, charge 0; SMILES CS*CC/C(=N/O)S[C@@H]1O[C@H](CO)[C@@H](O)[C@H](O)[C@H]1O; synonyms a (Z)-S-glucosyl-N-hydroxy-omega-(methylsulfanyl)alkimidothioate; MetaCyc Desulfoaliphaticglucosinolates; reaction: UDP-glucose + n-methylthioalkylhydroximate <=> UDP + H+ + Desulfoaliphaticglucosinolates (rxn47851)
L-methionyl-L-tryptophanyl-Protein (cpd36486): formula C16H21N3O2RS, charge 1; SMILES *C(=O)[C@H](Cc1c[nH]c2ccccc12)NC(=O)[C@@H]([NH3+])CCSC; synonyms Met-Trp(1+) residue; N-terminal L-methionyl-L-tryptophan residue; an N-terminal-L-methionyl-L-tryptophyl-[protein]; methionyltryptophyl(1+) residue; MetaCyc L-methionyl-L-tryptophanyl-Protein; ChEBI 133387; reaction: Acetyl-CoA + L-methionyl-L-tryptophanyl-Protein <=> CoA + H+ (rxn41280)
Seminolipids (cpd36495): formula C10H15O12R2S, charge -1; SMILES *OC[C@H](CO[C@@H]1O[C@H](CO)[C@H](O)[C@H](OS(=O)(=O)[O-])[C@H]1O)OC(*)=O; synonyms 1-alkyl-2-acyl-3-O-beta-D-galactosyl-sn-glycerol sulphate(1-); a 1-O-alkyl-2-O-acyl-3-O-(3'-sulfo)-beta-D-galactosyl-sn-glycerol; a 1-O-alkyl-2-acyl-3-(beta-D-3-sulfogalactosyl)-sn-glycerol; a seminolipid; MetaCyc Seminolipids; ChEBI 78429; reaction: 3-phosphoadenylylsulfate + 1-Alkyl-2-acyl-3D-galactosyl-sn-glycerol <=> Adenosine 3-5-bisphosphate + H+ + Seminolipids (rxn43669)
Dipeptides-With-C-Terminal-Ornithine (cpd36496): formula C7H15N3O3R, charge 1; SMILES *[C@H]([NH3+])C(=O)N[C@@H](CCC[NH3+])C(=O)[O-]; synonyms a dipeptide with a C-terminal L-ornithine; MetaCyc Dipeptides-With-C-Terminal-Ornithine; reaction: H2O + Dipeptides-With-C-Terminal-Ornithine <=> Ornithine + Amino-Acids-20 (rxn42487)
Type-5-H-Antigen (cpd36500): formula C18H31O15R, charge 0; SMILES *O[C@@H]1O[C@H](CO)[C@H](O)[C@H](O[C@@H]2O[C@H](CO)[C@H](O)[C@H](O)[C@H]2O[C@@H]2O[C@@H](C)[C@@H](O)[C@@H](O)[C@@H]2O)[C@H]1O; synonyms alpha-L-fucosyl-(1,2)-beta-D-galactosyl-(1,3)-beta-D-galactosyl-(1->protein]; alphaFuc-(1,2)-betaGal-(1->3)-betaGal-(1->R); an H type 5 histo-blood group antigen; MetaCyc Type-5-H-Antigen; reaction: GDP-beta-L-fucose + beta-Gal-13-beta-Gal-R <=> GDP + H+ + Type-5-H-Antigen (rxn41447)
Cytochromes-D-Oxidized (cpd36502): formula C34H32FeN4O6R, charge -1; SMILES [*][Fe-]123[n]4c5c(C)c(C=C)c4C=C4C(C)=C(C=C)C(=[N+]41)C=c1c(C)c(CCC(=O)[O-])c([n]12)=CC1=[N+]3C(=C5)[C@](C)(O)[C@@]1(O)CCC(=O)[O-]; synonyms an oxidized d-type cytochrome; MetaCyc Cytochromes-D-Oxidized; reaction: Cytochromes-B-Reduced + Cytochromes-D-Oxidized <=> Cytochromes-D-Reduced + FERRICYTOCHROME-B5 (rxn43169)
CPD-15991 (cpd36503): formula C12H21O14P, charge -2; SMILES O=P([O-])([O-])OC[C@H]1OC(OC2O[C@H](CO)[C@@H](O)[C@H](O)[C@H]2O)[C@H](O)[C@@H](O)[C@@H]1O; InChIKey LABSPYBHMPDTEL-MFAKQEFJSA-L; synonyms D-trehalose 6-phosphate; MetaCyc CPD-15991; reaction: H+ [inside] + PTSH-PHOSPHORYLATED [inside] + CPD-15990 [outside] <=> Protein-Histidines [inside] + CPD-15991 [inside] (rxn42962)